Ortholog: RNA-directed DNA polymerase
KEGG ortholog K00986
Symbol: ltrA
EC: 2.7.7.49

[Functional classification]
  KEGG Orthology (KO) > Not Included in Pathway or Brite > Unclassified: metabolism > Enzymes with EC numbers
  Enzymes > 2. Transferases > 2.7  Transferring phosphorus-containing groups > 2.7.7  Nucleotidyltransferases > 2.7.7.49  RNA-directed DNA polymerase
  DNA polymerases [br01612.html] > DNA polymerases in prokaryotes, eukaryotes and viruses

[Genes in model organisms]
  Pseudomonas aeruginosa PAO1: PA0715

[Cross-references]
  COG: COG3344
  GO: 0003964
